# UDP-alpha-D-glucose:cyanidin-3-O-beta-D-sambubioside 5-O-glucosyltransferase
KEGG reaction R10294

## Equation
Cyanidin 3-O-beta-D-sambubioside + UDP-glucose <=> Cyanidin 5-O-beta-D-glucoside 3-O-beta-D-sambubioside + UDP

## Compounds
- UDP (C00015, C9H14N2O12P2)
- UDP-glucose (C00029, C15H24N2O17P2)
- Cyanidin 3-O-beta-D-sambubioside (C20490, C26H29O15)
- Cyanidin 5-O-beta-D-glucoside 3-O-beta-D-sambubioside (C20493, C32H39O20)

## Substrate-product pairs
- UDP / UDP-glucose (RC00005)
- Cyanidin 3-O-beta-D-sambubioside / Cyanidin 5-O-beta-D-glucoside 3-O-beta-D-sambubioside (RC00171)

## Pathways
- Anthocyanin biosynthesis (map00942)

## Enzymes
- anthocyanin 3-O-sambubioside 5-O-glucosyltransferase (EC 2.4.1.295)
